Pathway figure: Interaction of CAFs with tumor cells and immune cells in HCC
Paper: Hotspots and frontiers of the relationship between hepatocellular carcinoma and cancer-associated fibroblasts: a bibliometric analysis and review. Huixia Zheng, et al. Discov Oncol. 2026 Dec;17(NA). PMC12830541, F10
Text mining of the figure suggests these Homo sapiens genes: CCL5, CCL2, CLCF1, SPP1, IL34, CXCL6, STAT3

Caption: Interaction of CAFs with tumor cells and immune cells in HCC. CAFs in TME secreted TGF-β1, SDF1, CLCF1, exosomes, etc., up-regulated the AKT/STAT3 signaling pathway, AXIN1/β catenin axis, and MV cadherin, and facilitated the proliferation, metastasis, and VM formation of tumor cells in HCC. In addition, CAFs produce CCL5, IL-6, IL-8, and CCL-2, which increase the expression of PD-1 and affect the function of naïve cells and CD8 + T cells, leading to the resistance of the efficacy of PD-1/PD-L1 in the treatment of HCC. In addition, CAFs prevent CD8 + T cell infiltration by secreting IL-34, which promotes the recruitment of Treg. IL-6, MIP, CD36, and CXCL12 produced by CAFs activate STAT3 in macrophages, leading to macrophage polarization to tumor-facilitating types (M2 macrophages), and secretion of SPP1 to down-regulate the function of CD8 + T cells. CAF also upregulates PD-L1 expression and activates the STAT3 signaling pathway in TAN via IL-6, TGF-β, CLCF1, and CXCL6 to facilitate differentiation into N2 types, leading to immunosuppression. Created with BioRender.com
